A mathematical model (Homo sapiens)

Compartments: tumor microenvironment (size 1) NCIT:C94498

Species
- T: initial 50; CL:0001064. tumor cell
- E: initial 10; NCIT:C28241. effector cell
- I: initial 0; UniProt P60568 IL2

Reactions
1. tumor growth: (nothing) => T
   rate = tumor_microenvironment * growth(a, T)
   GO:0008283
2. tumor death: T => (nothing)
   rate = tumor_microenvironment * t_d(a, b, T)
   GO:0008219
3. tumor killing: T => (nothing)
   modifier: E (raises the rate)
   rate = tumor_microenvironment * kill(aa, E, T, g2)
   GO:0002419
4. immune death: E => (nothing)
   rate = tumor_microenvironment * u2 * E
   GO:0008219
5. immune stimulation-tumor: (nothing) => E
   modifier: T (raises the rate)
   rate = tumor_microenvironment * is_tumor(c, T)
   GO:0008283
6. immune stimulation-IL2: (nothing) => E
   modifier: I (raises the rate)
   rate = tumor_microenvironment * is_il2(p1, E, I, g1)
   GO:0008283
7. immune injection: (nothing) => E
   rate = tumor_microenvironment * Constant_flux__irreversible(s1)
8. IL2 injection: (nothing) => I
   rate = tumor_microenvironment * Constant_flux__irreversible(s2)
9. IL2 loss: I => (nothing)
   rate = tumor_microenvironment * u3 * I
   NCIT:C75947
10. IL2 production: (nothing) => I
   modifiers: E (raises the rate), T (raises the rate)
   rate = tumor_microenvironment * IL2(p2, E, T, g3)
   GO:0001816

Functions
- is_il2(p1, E, I, g1) = p1 * E * I / (g1 + I)
- IL2(p2, E, T, g3) = p2 * E * T / (g3 + T)
- kill(aa, E, T, g2) = aa * E * T / (g2 + T)
- is_tumor(c, T) = c * T
- Constant_flux__irreversible(v) = v
- t_d(a, b, T) = a * b * T * T
- growth(a, T) = a * T

Parameters
a = 0.18 1; b = 1e-09 1; c = 0.05 1; aa = 1 1; g2 = 100000 1; s1 = 0 1; s2 = 0 1; u2 = 0.03 1; p1 = 0.1245 1; g1 = 2e+07 1; p2 = 5 1; g3 = 1000 1
u3 = 10 1

This is Figueredo2013/2 - immunointeraction model with IL2 (BioModels BIOMD0000000754).

Organism: Homo sapiens
Publication: PMID 23734575
Annotated as: GO:0002418

The paper describes a model of immune-itumor interaction with IL2. Created by COPASI 4.25 (Build 207)
This model is described in the article: Investigating mathematical models of immuno-interactions with early-stage cancer under an agent-based modelling perspective Grazziela P Figueredo, Peer-Olaf Siebers, Uwe Aickelin Kathleen BMC Bioinformatics 2013, 14(Suppl 6):S6
Abstract: Many advances in research regarding immuno-interactions with cancer were developed with the help of ordinary differential equation (ODE) models. These models, however, are not effectively capable of representing problems involving individual localisation, memory and emerging properties, which are common characteristics of cells and molecules of the immune system. Agent-based modelling and simulation is an alternative paradigm to ODE models that overcomes these limitations. In this paper we investigate the potential contribution of agent-based modelling and simulation when compared to ODE modelling and simulation. We seek answers to the following questions: Is it possible to obtain an equivalent agent-based model from the ODE formulation? Do the outcomes differ? Are there any benefits of using one method compared to the other? To answer these questions, we have considered three case studies using established mathematical models of immune interactions with early-stage cancer. These case studies were re-conceptualised under an agent-based perspective and the simulation results were then compared with those from the ODE models. Our results show that it is possible to obtain equivalent agent-based models (i.e. implementing the same mechanisms); the simulation output of both types of models however might differ depending on the attributes of the system to be modelled. In some cases, additional insight from using agent-based modelling was obtained. Overall, we can confirm that agent-based modelling is a useful addition to the tool set of immunologists, as it has extra features that allow for simulations with characteristics that are closer to the biological phenomena.